Schematical representation of the effects of HFD and EET on the underlying molecular mechanisms of obesity-induced CKD in mice
Delayed Exercise Training Improves Obesity-Induced Chronic Kidney Disease by Activating AMPK Pathway in High-Fat Diet-Fed Mice. Florian Juszczak, et al. Int J Mol Sci. 2021 Jan;22(1):350. PMC7795787, F8

Schematical representation of the effects of HFD and EET on the underlying molecular mechanisms of obesity-induced CKD in mice. Created with Biorender.com.

Automatic matches of the figure's words to Mus musculus gene names (unchecked): Ulk1, Acc, Lamp1
